A lipid-related gene of Rattus norvegicus (LIPID MAPS Proteome Database).

KEGG pathways: Inositol phosphate metabolism; Metabolic pathways; Phosphatidylinositol signaling system
Reactome pathways: Inositol phosphate metabolism; Metabolism; Rho GTPase cycle; Signaling by Rho GTPases; Signal Transduction; Synthesis of IP2, IP, and Ins in the cytosol; Synthesis of IP3 and IP4 in the cytosol
GO process: phosphatidylinositol dephosphorylation (IEA); signal transduction (IEA)
GO component: intracellular (IEA)
Domains: Endonuclease/exonuclease/phosphatase; Inositol polyphosphate-related phosphatase; Rho GTPase activation protein; Rho GTPase-activating protein domain

Name of this entry: Inpp5b, inositol polyphosphate-5-phosphatase B (Rattus norvegicus).